Text mining of the figure suggests these Homo sapiens genes: CCL2, PC, IL1B, CCR2

Caption: Effect of mechanical strain on tenocyte. IL-1β is expressed in response to mechanical overload. It exerts its effects in an autocrine and paracrine fashion to increase its own expression from tenocytes. It triggers different signaling pathways leading to both inflammation and subsequent repair. By binding to its receptor, IL-1β activates the PC/PKC-PLC pathway that induces NF-κB to translocate to the nucleus and increase CCL2 gene expression. CCL2 recruits monocytes to loading site and activates resident macrophages initiating an inflammatory response.
Paper: Alterations in tendon microenvironment in response to mechanical load: potential molecular targets for treatment strategies. Mohamed B Fouda, et al. Am J Transl Res. 2017;9(10):4341-4360. PMC5666046, F2
Pathway figure: Effect of mechanical strain on tenocyte
